Phosphoethanolamine/phosphocholine phosphatase (PHOSPHO1, UniProt Q8TCT1)

Organism: Homo sapiens
Cofactors: Magnesium
EC: 3.1.3.75

Reactions catalysed:
Phosphorylcholine => Choline

Function:
Phosphatase that has a high activity toward phosphoethanolamine (PEA) and phosphocholine (PCho). Involved in the generation of inorganic phosphate for bone mineralization.